Kinetic measurements of one enzymatic reaction
Oryctolagus cuniculus: [phosphorylase] phosphatase (EC 3.1.3.17). Source: Site-directed mutagenesis of amino acid residues of protein phosphatase 1 involved in catalysis and inhibitor binding (PMID 9108010).
  - forward direction; tissue skeletal muscle; rate law Michaelis-Menten; recombinant; pH 7, 30 °C; Km(Phosphorylase a) 1.06e-05 M, concentration(Phosphorylase a) 5e-06 to 3e-05 M, kcat 39 s^-1, kcat/Km(Phosphorylase a) 3.63e+06 M^-1 s^-1, Vmax 0.00105 mol s^-1 g^-1
  - forward direction; tissue skeletal muscle
  - forward direction; tissue skeletal muscle; cofactor Mn2+; recombinant; pH 7, 30 °C; concentration(Mn2+) 0.001 M, Km(Mn2+) 2.9e-06 M
  - forward direction; tissue skeletal muscle; cofactor Mn2+

Reaction: 4 H2O + Phosphorylase a <-> 4 Phosphate + 2 Phosphorylase b (SABIO-RK)
KEGG Reaction: R00077
MetaNetX Reaction: MNXR106378